Organism: Mesorhizobium japonicum (strain LMG 29417 / CECT 9101 / MAFF 303099) (Mesorhizobium loti (strain MAFF 303099))

Sub-pathway: lipid IV(A) from (3R)-3-hydroxytetradecanoyl-[acyl-carrier-protein] and UDP-N-acetyl-alpha-D-glucosamine
Step 1 of 6: Acyl-[acyl-carrier-protein]--UDP-N-acetylglucosamine O-acyltransferase, gene lpxA (mll0633), UniProt Q98MC6, EC 2.3.1.129
  a (3R)-hydroxyacyl-[ACP] + UDP-N-acetyl-alpha-D-glucosamine = a UDP-3-O-[(3R)-3-hydroxyacyl]-N-acetyl-alpha-D-glucosamine + holo-[ACP] [RHEA:67812]
  Location: Cytoplasm
  Function: Involved in the biosynthesis of lipid A, a phosphorylated glycolipid that anchors the lipopolysaccharide to the outer membrane of the cell.
  Evidence for the pathway: by sequence model
Step 6 of 6: Tetraacyldisaccharide 4'-kinase, gene lpxK (mlr8270), UniProt P58185, EC 2.7.1.130
  a lipid A disaccharide + ATP = a lipid IVA + ADP + H(+) [RHEA:67840]
  Function: Transfers the gamma-phosphate of ATP to the 4'-position of a tetraacyldisaccharide 1-phosphate intermediate (termed DS-1-P) to form tetraacyldisaccharide 1,4'-bis-phosphate (lipid IVA).
  Evidence for the pathway: by sequence model

Pathway: lipid IV(A) biosynthesis (glycolipid biosynthesis) in Mesorhizobium japonicum (strain LMG 29417 / CECT 9101 / MAFF 303099) (Mesorhizobium loti (strain MAFF 303099)).
